NCAPH2: pathway-derived functional interactions
Reactome functional interaction network. Organism: Homo sapiens.

NCAPH2 acts on [activation, same complex, shared input] H4C1.
NCAPH2 is acted on by [catalysis] CCNB1, CDK1.
NCAPH2 is functionally linked, without direction, to [same complex, same reaction, shared input] RB1.
NCAPH2 is functionally linked, without direction, to [same complex, shared input] MCPH1, NCAPD3, NCAPG2, PLK1, SET, SMC2, SMC4.